Pathway figure: Interplay between Wnt, Nurr1 and En1 signaling in vitro and in vivo
Paper: En1 and Wnt signaling in midbrain dopaminergic neuronal development. Maria TM Alves dos Santos, et al. Neural Dev. 2011;6:23-23. PMC3104484, F5
Automatic matches of the figure's words to Homo sapiens gene names (unchecked): CTNNB1, WG, EN1

Caption: Interplay between Wnt, Nurr1 and En1 signaling in vitro and in vivo. (A) Model adapted from Kitagawa et al. []: Wnt signaling via β-catenin enhances the transcriptional activity of Nurr1 in cells at Nurr1 responsive elements (NREs). In the absence of β-catenin, Nurr1 associates with T cell factor/lymphoid enhancer factor (TCF/LEF) in co-repressor complexes on NREs. After activation of Wnt signaling, β-catenin interacts with Nurr1 on NREs, competing with TCF/LEF for Nurr1 binding, resulting in the disruption of the co-repressors from the Nurr1 complex and the concomitant recruitment of coactivators. (B) Model adapted from Kitagawa et al. []: on the other hand, Nurr1 was observed to slightly modulate, in a negative way, the canonical Wnt signaling through association with the TCF/LEF region. After Wnt stimulation, β-catenin competed with Nurr1 for Lef binding on the TCF/LEF promoter site and disrupted Nurr1 binding, promoting Wnt-target gene transcription. (C) Several studies in Drosophila and chick embryos have described interactions between En1/engrailed (en) and the Wnt/wg signaling pathway whereby engrailed expression is dependent on Wnt/wg signaling and vice versa. However, in Drosophila, engrailed expressing cells did not have active wg signaling. From mice studies it is known that Wnt signaling regulates En1 expression early in midbrain development. Whether the reverse happens in the mouse midbrain is not known. (D) In one cell culture study [], it was observed that En1 can function as a negative regulator of β-catenin transcriptional activity in a post-translational manner (that is, by affecting β-catenin protein levels only). (E) Three questions remain currently unsolved: first, whether En1 cooperates with Nurr1 during mdDA development; second, whether Nurr1, En1 and canonical Wnt signaling cooperate in later stages of mdDA neuron development, such as in mdDA neuron specification; and third, whether Nurr1 and/or En1 regulate canonical Wnt signaling during mdDA neuron development.
